MNXR130090: acetyl-CoA C-acetyltransferase

Reaction: acetyl-CoA (MNXM1104266) + Acetyl-10-bis-demethylpantetheine 11-pivaloate (MNXM166858) = Acetoacetyl-10-bis-demethylpantetheine 11-pivaloate (MNXM166851) + CoA (MNXM727276)
Not balanced or not checked.
Compounds:
- acetyl-CoA (MNXM1104266; chebi:57288), C23H34N7O17P3S, charge -4, SMILES CC(=O)SCCNC(=O)CCNC(=O)[C@H](O)C(C)(C)COP(=O)([O-])OP(=O)([O-])OC[C@H]1O[C@@H](N2C=NC3=C2N=CN=C3N)[C@H](O)[C@@H]1OP(=O)([O-])[O-]
- Acetyl-10-bis-demethylpantetheine 11-pivaloate (MNXM166858; sabiorkM:25900)
- Acetoacetyl-10-bis-demethylpantetheine 11-pivaloate (MNXM166851; sabiorkM:25886)
- CoA (MNXM727276; chebi:57287), C21H32N7O16P3S, charge -4, SMILES CC(C)(COP(=O)([O-])OP(=O)([O-])OC[C@H]1O[C@@H](N2C=NC3=C2N=CN=C3N)[C@H](O)[C@@H]1OP(=O)([O-])[O-])[C@@H](O)C(=O)NCCC(=O)NCCS
EC numbers: 2.3.1.9 (acetyl-CoA C-acetyltransferase)

The same reaction in each source database:
- SABIO-RK 10838: Coenzyme A + Acetoacetyl-10-bis-demethylpantetheine 11-pivaloate = Acetyl-CoA + Acetyl-10-bis-demethylpantetheine 11-pivaloate
